Pathway figure: Schematic diagrams of the de novo purine biosynthesis pathway and one-carbon metabolism
Paper: Subinhibitory Concentrations of Trimethoprim and Sulfamethoxazole Prevent Biofilm Formation by Acinetobacter baumannii through Inhibition of Csu Pilus Expression. Ki Hwan Moon, et al. Antimicrob Agents Chemother. 2017 Sep;61(9):e00778-17. PMC5571315, F6

Caption: Schematic diagrams of the de novo purine biosynthesis pathway and one-carbon metabolism. (A) Schematic diagram of the folate, purine, and histidine pathways under normal conditions. (B) Schematic diagram of the folate, purine, and histidine pathways under antifolate treatment conditions. Antifolate antibiotics disrupt folate-derived one-carbon metabolism, inhibiting THF synthesis and accumulating ZMP (AICAR). PRPP, 5-phosphoribosyl-1-pyrophosphate; PRATP, phosphoribosyl-ATP; PABA, para-aminobenzoic acid.
